MNXR206229: reaction in the MetaNetX namespace

Reaction: 1-Eicosatrienoylglycerophosphocholine (Delta 11, 14, 17) + R total 2 position = Phosphatidylcholine + H2O
Not balanced or not checked.
Compounds:
- 1-Eicosatrienoylglycerophosphocholine (Delta 11, 14, 17) (MNXM1560703; vmhM:pcholet_hs), C28H53NO7P, charge 1, SMILES CCC=CCC=CCC=CCCCCCCCCCC(=O)OCC(O)COP(=O)(O)OCC[N+](C)(C)C
- R total 2 position (MNXM1563867; vmhM:Rtotal2), CO2*, charge -1, SMILES [*]C(=O)[O-]
- Phosphatidylcholine (MNXM1564056; vmhM:pchol_hs), C10H18NO8P*2, charge 0, SMILES [*]C(=O)OCC(COP(=O)([O-])OCC[N+](C)(C)C)OC([*])=O
- H2O (WATER; mnx:WATER), H2O, charge 0, SMILES [H]O[H]

The same reaction in each source database:
- VMH PCHOLDET_HSPLA2: Water + Phosphatidylcholine => h + R total 2 position + 1-Eicosatrienoylglycerophosphocholine (Delta 11, 14, 17)
